L-leucine Biosynthesis (MetaCyc pathway class)

ModelSEED biochemistry holds 6 reactions in this class.

Broader classes: Proteinogenic Amino Acid Biosynthesis; Amino Acid Biosynthesis

Reactions placed directly in the class:
2-Oxoglutarate + L-Leucine <=> L-Glutamate + 4MOP
  L-Leucine:2-oxoglutarate aminotransferase, rxn00806; EC 2.6.1.42, 2.6.1.6, 2.6.1.67; dG'0 -0.4 +/- 0.1 kcal/mol (openTECR)
CoA + H+ + 2-Isopropylmalate <=> H2O + Acetyl-CoA + 3-Methyl-2-oxobutanoate
  acetyl-CoA:3-methyl-2-oxobutanoate C-acetyltransferase (thioester-hydrolysing, carboxymethyl-forming), rxn00902; EC 2.3.3.13, 4.1.3.12; dG'0 8.1 +/- 0.4 kcal/mol (eQuilibrator)
2-Isopropylmalate <=> H2O + 2-Isopropylmaleate
  2-Isopropylmalate hydro-lyase, rxn02789; EC 4.2.1.33; dG'0 1.6 +/- 0.5 kcal/mol (eQuilibrator)
3-Isopropylmalate <=> H2O + 2-Isopropylmaleate
  3-Isopropylmalate hydro-lyase, rxn02811; EC 4.2.1.33; dG'0 -0.2 +/- 0.5 kcal/mol (eQuilibrator)
NAD + 3-Isopropylmalate <=> NADH + H+ + 2-isopropyl-3-oxosuccinate
  3-Isopropylmalate:NAD+ oxidoreductase, rxn03062; EC 1.1.1.85; dG'0 6.4 +/- 0.3 kcal/mol (eQuilibrator)
H+ + 2-isopropyl-3-oxosuccinate => CO2 + 4MOP
  R01652, rxn01208; dG'0 -3.1 +/- 1.3 kcal/mol (Group contribution)